MNXR123329: RXN0-6708.c

Reaction: xanthine + NH4(+) = H(+) + isoguanine + H2O
Mass and charge balanced.

The same reaction in each source database:
- MetaCyc RXN0-6708: H+ + isoguanine + H2O => xanthine + ammonium
- Rhea 47720: isoguanine + H2O + H(+) = xanthine + NH4(+)
- ModelSEED rxn26446 (RXN0-6708.c): H2O + H+ + 2-oxoadenine = NH3 + XAN
- ModelSEED rxn41762: H2O + H+ + 2-oxoadenine = XAN + NH4+
